Text mining of the figure suggests these Homo sapiens genes: HES5, HES3, HES6, CDH1, HES1, HES4, CTNNB1, HES2, HES7, LIMA1, IGF1R

Caption: Intercellular communication between adjacent epithelial cells via cell–cell signaling receptors. (a) E-cadherin signaling. E-cadherins form extracellular homophilic complexes between neighboring cells. p120 catenin binds to the juxtamembrane domain of E-cadherin and stabilizes E-cadherin by preventing clathrin-mediated endocytosis. β-catenin binds to E-cadherin. α-catenin shuttles between β-catenin and epithelial protein lost in neoplasm (EPLIN), and connects the E-cadherin complexes to F-actin. (b) Delta-Notch signaling. Notch binds to its ligand (Delta or Jagged) on adjacent cells, proteolytically releasing the Notch intracellular domain (NICD). NICD moves to the nucleus and interacts with DNA-binding protein RBP (recombination signal-binding protein for immunoglobulin kappa J region) along with several coactivators to regulate gene expression. Multiple Notch target genes, such as Hairy/enhancer of split (Hes) and lunatic fringe (Lfng), are negative regulators of the Notch pathway. These feedbacks can give rise to oscillations in gene expression. (c) Eph–ephrin signaling. Eph–ephrin binding on neighboring cells leads to bidirectional phosphotyrosine signaling. Eph-expressing cells activate Eph RTK activity together with other tyrosine kinases, such as ABL, for each forward signaling. In ephrin-expressing cells, other RTKs such as insulin-like growth factor receptor (IGF1R) are transactivated. Ephrin-induced reverse signaling is critical for boundary formation.
Paper: Normal morphogenesis of epithelial tissues and progression of epithelial tumors. Chun-Chao Wang, et al. Wiley Interdiscip Rev Syst Biol Med. ;4(1):51-78. PMC3242861, F4
Pathway figure: Intercellular communication between adjacent epithelial cells via cell–cell signaling receptors
